Left side:
- 1-hexadecanoyl-sn-glycero-3-phosphocholine: CHEBI:72998; formula C24H50NO7P, charge 0; SMILES CCCCCCCCCCCCCCCC(=O)OC[C@@H](O)COP(=O)([O-])OCC[N+](C)(C)C
- H2O [water]: CHEBI:15377; formula H2O, charge 0; SMILES O
Right side:
- sn-glycerol 3-phosphocholine [choline alfoscerate]: CHEBI:16870; formula C8H20NO6P, charge 0; SMILES C[N+](C)(C)CCOP(=O)([O-])OC[C@H](O)CO
- hexadecanoate: CHEBI:7896; formula C16H31O2, charge -1; SMILES CCCCCCCCCCCCCCCC(=O)[O-]
- H(+) [hydron]: CHEBI:15378; formula H, charge 1; SMILES [H+]
Reaction SMILES (left to right): CCCCCCCCCCCCCCCC(=O)OC[C@@H](O)COP(=O)([O-])OCC[N+](C)(C)C.[H]O[H]>>C[N+](C)(C)CCOP(=O)([O-])OC[C@H](O)CO.CCCCCCCCCCCCCCCC(=O)[O-].[H+]
Status: approved, chemically balanced.

Enzymes curated in Swiss-Prot (66 proteins, 12 organisms):
- Cricetulus griseus (Chinese hamster) (Cricetulus barabensis griseus): PLA2G6, 85/88 kDa calcium-independent phospholipase A2 (A0A3L7I2I8; physiological direction left-to-right; experimental; PMID:15908428, PMID:9079687)
- Homo sapiens (Human): PLA2G6, 85/88 kDa calcium-independent phospholipase A2 (O60733; physiological direction left-to-right; experimental; PMID:20886109); LYPLA1, Acyl-protein thioesterase 1 (O75608; physiological direction left-to-right; experimental; PMID:19439193); LYPLA2, Acyl-protein thioesterase 2 (O95372; physiological direction left-to-right; experimental; PMID:25301951); PLA2G4B, Cytosolic phospholipase A2 beta (P0C869; physiological direction left-to-right; experimental; PMID:16617059); LIPC, Hepatic triacylglycerol lipase (P11150; physiological direction left-to-right; by similarity); CEL, Bile salt-activated lipase (P19835; physiological direction left-to-right; by similarity); PLA2G4A, Cytosolic phospholipase A2 (P47712; physiological direction left-to-right; experimental; PMID:12672805, PMID:16617059); PLA2G4E, Cytosolic phospholipase A2 epsilon (Q3MJ16; physiological direction left-to-right; by similarity); PLA2G4F, Cytosolic phospholipase A2 zeta (Q68DD2; physiological direction left-to-right; by similarity); PLB1, Phospholipase B1, membrane-associated (Q6P1J6; physiological direction left-to-right; by similarity); PNPLA7, Patatin-like phospholipase domain-containing protein 7 (Q6ZV29; physiological direction left-to-right; by similarity); GDPD3, Lysophospholipase D GDPD3 (Q7L5L3; physiological direction left-to-right; experimental; PMID:27637550); ASPG, 60 kDa lysophospholipase (Q86U10; physiological direction left-to-right; by similarity); PNPLA6, Patatin-like phospholipase domain-containing protein 6 (Q8IY17; physiological direction left-to-right; experimental; PMID:11927584); PLA2G15, Lysosomal phospholipase A and acyltransferase (Q8NCC3; physiological direction left-to-right; experimental; PMID:10092508); PNPLA8, Calcium-independent phospholipase A2-gamma (Q9NP80; physiological direction left-to-right; experimental; PMID:15908428); PLA2G4C, Cytosolic phospholipase A2 gamma (Q9UP65; physiological direction left-to-right; experimental; PMID:14529291, PMID:15944408, PMID:19501189)
- Mus musculus (Mouse): Aspg, 60 kDa lysophospholipase (A0JNU3; physiological direction left-to-right; by similarity); Pnpla7, Patatin-like phospholipase domain-containing protein 7 (A2AJ88; physiological direction left-to-right; experimental; PMID:18086666); Pla2g4b, Cytosolic phospholipase A2 beta (P0C871; physiological direction left-to-right; experimental; PMID:20705608); Lipc, Hepatic triacylglycerol lipase (P27656; physiological direction left-to-right; by similarity); Pla2g4a, Cytosolic phospholipase A2 (P47713; physiological direction left-to-right; by similarity); Pla2g6, 85/88 kDa calcium-independent phospholipase A2 (P97819; physiological direction left-to-right; by similarity); Lypla1, Acyl-protein thioesterase 1 (P97823; physiological direction left-to-right; by similarity); Pnpla6, Patatin-like phospholipase domain-containing protein 6 (Q3TRM4; physiological direction left-to-right; experimental; PMID:18086666); Plb1, Phospholipase B1, membrane-associated (Q3TTY0; physiological direction left-to-right; by similarity); Pla2g4f, Cytosolic phospholipase A2 zeta (Q50L41; physiological direction left-to-right; experimental; PMID:17293613); Pla2g4e, Cytosolic phospholipase A2 epsilon (Q50L42; physiological direction left-to-right; experimental; PMID:15866882); Pla2g4d, Cytosolic phospholipase A2 delta (Q50L43; physiological direction left-to-right; experimental; PMID:15866882); Cel, Bile salt-activated lipase (Q64285; physiological direction left-to-right; by similarity); Pla2g4c, Cytosolic phospholipase A2 gamma (Q64GA5; physiological direction left-to-right; by similarity); Pnpla8, Calcium-independent phospholipase A2-gamma (Q8K1N1; physiological direction left-to-right; by similarity); Pla2g15, Lysosomal phospholipase A and acyltransferase (Q8VEB4; physiological direction left-to-right; by similarity); Gdpd3, Lysophospholipase D GDPD3 (Q99LY2; by similarity); Lypla2, Acyl-protein thioesterase 2 (Q9WTL7; physiological direction left-to-right; by similarity)
- Rattus norvegicus (Rat): Pnpla8, Calcium-independent phospholipase A2-gamma (D3ZRC4; physiological direction left-to-right; by similarity); Plb1, Phospholipase B1, membrane-associated (O54728; physiological direction left-to-right; experimental; PMID:11401559, PMID:9442064, PMID:9442065); Aspg, 60 kDa lysophospholipase (O88202; physiological direction left-to-right; experimental; PMID:8119970, PMID:9575212); Lipc, Hepatic triacylglycerol lipase (P07867; physiological direction left-to-right; experimental; PMID:1531641); Cel, Bile salt-activated lipase (P07882; physiological direction left-to-right; experimental; PMID:2211595); Pla2g4a, Cytosolic phospholipase A2 (P50393; physiological direction left-to-right; by similarity); Lypla1, Acyl-protein thioesterase 1 (P70470; physiological direction left-to-right; by similarity); Pla2g6, 85/88 kDa calcium-independent phospholipase A2 (P97570; physiological direction left-to-right; by similarity); Pnpla7, Patatin-like phospholipase domain-containing protein 7 (Q5BK26; physiological direction left-to-right; by similarity); Pla2g15, Lysosomal phospholipase A and acyltransferase (Q675A5; physiological direction left-to-right; by similarity); Lypla2, Acyl-protein thioesterase 2 (Q9QYL8; physiological direction left-to-right; by similarity)
- Saccharomyces cerevisiae (strain ATCC 204508 / S288c) (Baker's yeast): PLB1, Lysophospholipase 1 (P39105; physiological direction left-to-right; experimental; PMID:10231538, PMID:8051052); PLB2, Lysophospholipase 2 (Q03674; physiological direction left-to-right; experimental; PMID:10231538)
- Bos taurus (Bovine): PLA2G4A, Cytosolic phospholipase A2 (A4IFJ5; physiological direction left-to-right; by similarity); CEL, Bile salt-activated lipase (P30122; physiological direction left-to-right; by similarity); LYPLA1, Acyl-protein thioesterase 1 (Q3MHR0; physiological direction left-to-right; by similarity); LIPC, Hepatic triacylglycerol lipase (Q3SZ79; physiological direction left-to-right; by similarity); PLA2G15, Lysosomal phospholipase A and acyltransferase (Q8WMP9; physiological direction left-to-right; by similarity)
- Canis lupus familiaris (Dog) (Canis familiaris): PLA2G15, Lysosomal phospholipase A and acyltransferase (Q6XPZ3; physiological direction left-to-right; by similarity)
- Cavia porcellus (Guinea pig): PLB1, Phospholipase B1, membrane-associated (O70320; physiological direction left-to-right; by similarity)
- Equus caballus (Horse): PLA2G4A, Cytosolic phospholipase A2 (O77793; physiological direction left-to-right; by similarity)
- Monodelphis domestica (Gray short-tailed opossum): PLB1, Phospholipase B1, membrane-associated (Q06HQ7; physiological direction left-to-right; by similarity)
- Oryctolagus cuniculus (Rabbit): LIPC, Hepatic triacylglycerol lipase (O46559; physiological direction left-to-right; by similarity); LYPLA1, Acyl-protein thioesterase 1 (O77821; physiological direction left-to-right; by similarity); PLB1, Phospholipase B1, membrane-associated (Q05017; physiological direction left-to-right; by similarity); PNPLA8, Calcium-independent phospholipase A2-gamma (Q5XTS1; physiological direction left-to-right; by similarity); PLA2G4A, Cytosolic phospholipase A2 (Q9TT38; physiological direction left-to-right; by similarity)
- Pongo abelii (Sumatran orangutan) (Pongo pygmaeus abelii): PLA2G4A, Cytosolic phospholipase A2 (Q5R8A5; physiological direction left-to-right; by similarity); LYPLA1, Acyl-protein thioesterase 1 (Q5RBR7; physiological direction left-to-right; by similarity); PNPLA6, Patatin-like phospholipase domain-containing protein 6 (Q5RDS0; physiological direction left-to-right; by similarity)

Literature: PMID:16617059, PMID:18086666, PMID:25301951, PMID:11401559, PMID:9575212, PMID:10320809, PMID:19501189, PMID:17293613, PMID:9079687, PMID:1531641, PMID:12672805, PMID:19439193, PMID:8051052

These participants make up RHEA:40435: 1-hexadecanoyl-sn-glycero-3-phosphocholine + H2O = sn-glycerol 3-phosphocholine + hexadecanoate + H(+)
Specific form of: a 1-acyl-sn-glycero-3-phosphocholine + H2O = sn-glycerol 3-phosphocholine + a fatty acid + H(+) (RHEA:15177)
